Pathway figure: Asymmetric aldol/lactonization sequence for the synthesis of spirooxindole dihydropyranones 93
Paper: Non-Covalent Organocatalyzed Domino Reactions Involving Oxindoles: Recent Advances. Tecla Gasperi, et al. Molecules. 2017 Oct;22(10):1636. PMC6151767, S27
Candidate Homo sapiens genes, from OCR of the figure and alias matching: BOC, SI, NBN

Caption: Asymmetric aldol/lactonization sequence for the synthesis of spirooxindole dihydropyranones 93. A is the hypothesized intermediate on the reaction pathway, while B and C are proposed alternative models for explaining the dual activation of nucleophile and electrophile.
